Pathway: lipopolysaccharide biosynthesis
Organism: Rhodopseudomonas palustris (strain BisA53)

Class: Bacterial outer membrane biogenesis

Member: 3-deoxy-manno-octulosonate cytidylyltransferase, gene kdsB (RPE_3769), UniProt Q07K36, EC 2.7.7.38
  3-deoxy-alpha-D-manno-oct-2-ulosonate + CTP = CMP-3-deoxy-beta-D-manno-octulosonate + diphosphate [RHEA:23448]
  Location: Cytoplasm
  Evidence for the pathway: by sequence model
